GABA-A receptor, beta3-gamma2 complex
Organism: Homo sapiens
Complex Portal accession: CPX-8731
Also called: Gamma-aminobutyric acid (GABA-A) receptor; GABA-A beta3/gamma2 receptor; GABRB3/GABRG2 receptor; GABA-A (b3-g2) receptor
Assembly: Heteropentamer

Ligand-gated chloride channel which acts as the main driver of fast inhibitory neurotransmission in the nervous system. GABA (CHEBI:16865), the major inhibitory neurotransmitter in the vertebrate brain, mediates neuronal inhibition by binding to the GABA/benzodiazepine receptor and opening a chloride ion-selective pore. Gamma subunit-containing receptors of the central nervous system (CNS) localize both synaptically and extrasynaptically and bind GABA with lower affinity and desensitize more rapidly than delta subtype-containing receptors. Assemble in specific combinations of receptor subunits from a pool of nineteen in a cell-type specific manner, giving rise to receptors with distinct distributions and functions in both physiological and disease states. Their many allosteric sites, which bind compounds with anticonvulsant, anti-anxiety, analgesic, sedative and anaesthetic properties make GABA-A receptors attractive drug targets.

Properties: GABA-A receptor, beta-3/gamma-2 (b3g2), assembly contains 3 x b3 and 2 x g2 subunits arranged around a central chloride ion channel in a symmetrical fashion. Neurotransmitter binding site is typically at the extracellular interface between two neighbouring subunits, where the principal face (+) is made up of three loops (A, B, and C), and the complementary face (-) of three beta-strands and one loop (D, E, F, or G). Two potential GABA-A binding sites are thought to exist in a closed form at the b3+/g2- interfaces.

Gene Ontology: GABA-A receptor activity (GO:0004890); extrasynaptic signaling via GABA (GO:0160001); extracellular ligand-gated monoatomic ion channel activity (GO:0005230); chloride channel activity (GO:0005254); gamma-aminobutyric acid signaling pathway (GO:0007214); GABA-A receptor complex (GO:1902711)

Components:
1. GABRG2 (Gamma-aminobutyric acid receptor subunit gamma-2, UniProt P18507), 2 copies
2. GABRB3 (Gamma-aminobutyric acid receptor subunit beta-3, UniProt P28472), 3 copies

Ligands: Gamma-aminobutyric acid (CHEBI:16865)
Rhea reactions: RHEA:29823
PDB structures: 7QNB
EMDB maps: EMD-14073
Evidence: physical interaction evidence used in manual assertion (ECO:0000353); intact:EBI-48424298
References: PMID 35355020